MNXR137253: D-3-hydroxyacyl-CoA dehydrogenase

Reaction: NADH (MNXM10) + 3-keto-butanoyl-CoA (MNXM725929) = 3-hydroxybutanoyl-CoA (MNXM1364141) + NAD(+) (MNXM8)
Not balanced or not checked.
Compounds:
- NADH (MNXM10; chebi:57945), C21H27N7O14P2, charge -2, SMILES NC(=O)C1=CN([C@@H]2O[C@H](COP(=O)([O-])OP(=O)([O-])OC[C@H]3O[C@@H](N4C=NC5=C4N=CN=C5N)[C@H](O)[C@@H]3O)[C@@H](O)[C@H]2O)C=CC1
- 3-keto-butanoyl-CoA (MNXM725929; seedM:cpd16780)
- 3-hydroxybutanoyl-CoA (MNXM1364141; chebi:78611), C25H38N7O18P3S, charge -4, SMILES CC(O)CC(=O)SCCNC(=O)CCNC(=O)[C@H](O)C(C)(C)COP(=O)([O-])OP(=O)([O-])OC[C@H]1O[C@@H](N2C=NC3=C2N=CN=C3N)[C@H](O)[C@@H]1OP(=O)([O-])[O-]
- NAD(+) (MNXM8; chebi:57540), C21H26N7O14P2, charge -1, SMILES NC(=O)C1=CC=C[N+]([C@@H]2O[C@H](COP(=O)([O-])OP(=O)([O-])OC[C@H]3O[C@@H](N4C=NC5=C4N=CN=C5N)[C@H](O)[C@@H]3O)[C@@H](O)[C@H]2O)=C1

The same reaction in each source database:
- ModelSEED rxn12972 (D-3-hydroxyacyl-CoA dehydrogenase; FOX2_8): NAD + 3-Hydroxybutanoyl-CoA = NADH + H+ + 3-keto-butanoyl-CoA
